Protoheme biosynthesis in Escherichia coli O127:H6 (strain E2348/69 / EPEC)

Class: Porphyrin-containing compound metabolism

Sub-pathway: protoheme from protoporphyrin-IX
Step 1 of 1: Ferrochelatase, gene hemH (E2348C_0410), UniProt B7UKF5, EC 4.98.1.1
  heme b + 2 H(+) = protoporphyrin IX + Fe(2+) [RHEA:22584]
  Location: Cytoplasm
  Evidence for the pathway: by sequence model
